MNXR123355: 6-phospho-beta-glucosidase

Reaction: beta-D-glucose 6-phosphate (MNXM1105856) + methanol (MNXM729799) = methyl beta-D-glucoside 6-phosphate (MNXM98581) + H2O (WATER)
Mass and charge balanced.
Compounds:
- beta-D-glucose 6-phosphate (MNXM1105856; chebi:58247), C6H11O9P, charge -2, SMILES O=P([O-])([O-])OC[C@H]1O[C@@H](O)[C@H](O)[C@@H](O)[C@@H]1O
- methanol (MNXM729799; chebi:17790), CH4O, charge 0, SMILES [H]OC([H])([H])[H]
- methyl beta-D-glucoside 6-phosphate (MNXM98581; metacycM:CPD0-2499), C7H13O9P, charge -2, SMILES CO[C@@H]1O[C@H](COP(=O)([O-])[O-])[C@@H](O)[C@H](O)[C@H]1O
- H2O (WATER; mnx:WATER), H2O, charge 0, SMILES [H]O[H]
EC numbers: 3.2.1.86 (6-phospho-beta-glucosidase)

The same reaction in each source database:
- MetaCyc RXN0-6994: methyl beta-D-glucoside 6-phosphate + H2O => beta-D-glucose 6-phosphate + methanol
- ModelSEED rxn44614: H2O + methyl beta-D-glucoside 6-phosphate = Methanol + beta-D-Glucose 6-phosphate
